Organism: Thermodesulfovibrio yellowstonii (strain ATCC 51303 / DSM 11347 / YP87)

Sub-pathway: riboflavin from 2-hydroxy-3-oxobutyl phosphate and 5-amino-6-(D-ribitylamino)uracil
Step 1 of 2: 6,7-dimethyl-8-ribityllumazine synthase, gene ribH (THEYE_A1847), UniProt B5YHQ1, EC 2.5.1.78
  (2S)-2-hydroxy-3-oxobutyl phosphate + 5-amino-6-(D-ribitylamino)uracil = 6,7-dimethyl-8-(1-D-ribityl)lumazine + phosphate + 2 H2O + H(+) [RHEA:26152]
  Evidence for the pathway: by sequence model

Pathway: riboflavin biosynthesis (cofactor biosynthesis) in Thermodesulfovibrio yellowstonii (strain ATCC 51303 / DSM 11347 / YP87).
